MNXR144047: brassinolide synthase

Reaction: a reduced flavin (MNXM728238) + O2 (MNXM735438) + castasterone (MNXM736443) = an oxidized flavin (MNXM729100) + brassinolide (MNXM739698) + H2O (WATER)
Not balanced or not checked.
EC numbers: 1.14.14.180 (brassinolide synthase)

The same reaction in each source database:
- MetaCyc RXN-720: castasterone + a reduced [NADPH-hemoprotein reductase] + dioxygen => brassinolide + an oxidized [NADPH-hemoprotein reductase] + H2O
